# rno-miR-434-3p

Organism: Rattus norvegicus
Source: miRTarBase
Content: experimentally tested microRNA to target interactions; genes are those of the organism named

Repressed targets with strong evidence (1):
- Eif5a (eukaryotic translation initiation factor 5A): Immunoblot, Luciferase reporter assay, Microarray, qRT-PCR (site GGGAGU-GGGUACUGCCUGUGGUUUAGG, GGGAGU-GGGUACUGCCUGACGAUGCAG); PMID 26964899
